MNXR158435: 3Alpha-Hydroxysteroid 3-Dehydrogenase (Si-Specific)

Reaction: H(+) + NADPH + 7Alpha,24Alpha-Dihydroxy-5Beta-Cholestan-3-One = NADP(+) + 5Beta-Cholestane-3Alpha,7Alpha,24-Triol
Mass and charge balanced.

The same reaction in each source database:
- BiGG HMR_1743 (3Alpha-Hydroxysteroid 3-Dehydrogenase (Si-Specific)): Nicotinamide adenine dinucleotide phosphate + 5Beta-Cholestane-3Alpha,7Alpha,24-Triol = H+ + Nicotinamide adenine dinucleotide phosphate - reduced + 7Alpha,24Alpha-Dihydroxy-5Beta-Cholestan-3-One
- VMH HMR_1743: h + Nicotinamide adenine dinucleotide phosphate - reduced + 7Alpha,24Alpha-Dihydroxy-5Beta-Cholestan-3-One => Nicotinamide adenine dinucleotide phosphate + 5Beta-Cholestane-3Alpha,7Alpha,24-Triol
